Causal activity model. Organism: Homo sapiens.

1. MAP kinase scaffold activity, enabled by PEBP4 [direct assay: PMID 19197339]

Gene products: PEBP4

Model: PMID:19197339 PEBP4 Hsap